PS1145
Homo sapiens, Comparative Toxicogenomics Database, MeSH C456319

Interactions in context:
- PS1145 inhibits the reaction [LEP protein results in increased phosphorylation of STAT3 protein] (PMID 27226618)
- PS1145 inhibits the reaction [TNF protein results in increased activity of MMP9 protein] (PMID 24613819)
- PS1145 inhibits the reaction [TNF protein results in increased expression of MMP9 mRNA] (PMID 24613819)
- PS1145 inhibits the reaction [TNF protein results in increased expression of VEGFA mRNA] (PMID 24613819)
- PS1145 inhibits the reaction [TNF protein results in increased secretion of VEGFA protein] (PMID 24613819)
